Pathway figure: Synergism Potentiates Oxidative Antiproliferative Effects of Naringenin and Quercetin in MCF-7 Breast Cancer Cells
Paper: Synergism Potentiates Oxidative Antiproliferative Effects of Naringenin and Quercetin in MCF-7 Breast Cancer Cells. Mahasin Abdel Rhman, et al. Nutrients. 2022 Aug;14(16):3437. PMC9412616, F1

Caption: Schematic illustration of the effect of increased ROS production on Bcl-2 protein, MMP, caspase activity and intrinsic apoptotic pathway activation. ROS = Reactive oxygen species; MMP = Mitochondrial membrane potential; cyt-c = Cytochrome c; Apaf1 = Apoptotic peptidase activating factor 1; = Overproduction; = Down regulation; = Activation.
